Equation: benzene-1,2,4-triol + O2 = maleylacetate + 2 H(+)
Left side:
- benzene-1,2,4-triol: CHEBI:16971; formula C6H6O3, charge 0; SMILES Oc1ccc(O)c(O)c1
- O2 [dioxygen]: CHEBI:15379; formula O2, charge 0; SMILES O=O
Right side:
- maleylacetate: CHEBI:16468; formula C6H4O5, charge -2; SMILES O=C([O-])/C=C\C(=O)CC(=O)[O-]
- 2 x H(+) [hydron]: CHEBI:15378; formula H, charge 1; SMILES [H+]
Reaction SMILES (left to right): OC1=CC(O)=C(O)C=C1.O=O>>O=C([O-])/C=C\C(=O)CC(=O)[O-].[H+].[H+]
Status: approved, chemically balanced.

Enzymes curated in Swiss-Prot (6 proteins, 5 organisms):
- Aspergillus niger (strain ATCC MYA-4892 / CBS 513.88 / FGSC A1513): hqdA (A2QAP8; physiological direction left-to-right; experimental)
- Corynebacterium glutamicum (strain ATCC 13032 / DSM 20300 / JCM 1318 / BCRC 11384 / CCUG 27702 / LMG 3730 / NBRC 12168 / NCIMB 10025 / NRRL B-2784 / 534): Cgl3056 (Q8NL92; physiological direction left-to-right; experimental); Cgl1160 (Q8NR92; physiological direction left-to-right; experimental; PMID:16963551)
- Nocardioides simplex (Arthrobacter simplex): chqB (Q5PXQ6; experimental; PMID:9141483)
- Rhizobium sp. (strain MTP-10005): graB (A1IIX3; physiological direction left-to-right; experimental; PMID:17158677)
- Rhodococcus opacus (Nocardia opaca): npcC (Q6F4M7; by similarity)

Literature: PMID:15772073, PMID:6539772, PMID:16232466, PMID:16348446, PMID:9141483

Enzyme classification: EC 1.13.11.37, hydroxyquinol 1,2-dioxygenase
Gene Ontology function: GO:0047074 hydroxyquinol 1,2-dioxygenase activity
Cross-references: MetaCyc RXN-10137; KEGG R04061
Comment: Multi-step reaction: RHEA:19441 + RHEA:42432 Published in "Discovery of Novel p-Hydroxybenzoate-m-hydroxylase, Protocatechuate 3,4 Ring-Cleavage Dioxygenase, and Hydroxyquinol 1,2 Ring-Cleavage Dioxygenase from the Filamentous Fungus Aspergillus niger" ACS Sustainable Chem. Eng. 2019, 7, 23, 19081–19089 https://doi.org/10.1021/acssuschemeng.9b04918
Rhea entry RHEA:35595.
